PARP10: pathway-derived functional interactions
Reactome functional interaction network. Organism: Homo sapiens.

PARP10 is acted on by [expression control] SPI1.